Relations of Homo sapiens DDRGK1 in Comparative Toxicogenomics Database, through Pathway Commons
This database curates links between chemicals and genes. Its gene-to-gene pairs are inferred by rule, often only because both genes are linked to the same chemical, so the cited papers may not show a direct effect.

DDRGK1 has its expression controlled by ESR2 [PMID 20884965].
DDRGK1 is affected by 2,2',4,4'-Tetrabromodiphenyl ether [PMID 31675489]; 2,4,6-tribromophenol [PMID 31675489]; 2,4-dibromophenyl 2,4,6-tribromophenyl ether [PMID 31675489]; 3,3',5,5'-tetrabromobisphenol A [PMID 31675489]; 4,4'-sulfonyldiphenol [PMID 34186270]; benzo[a]pyrene [PMID 27901495]; bisphenol A [PMID 21786754, 30903817, 34186270]; bisphenol F [PMID 34186270]; caffeine [PMID 35688186]; disodium selenite [PMID 18175754]; genistein [PMID 20884965]; ivermectin [PMID 32959892]; nickel sulfate [PMID 22714537]; potassium dichromate [PMID 23718831]; sodium arsenite [PMID 22714537]; temozolomide [PMID 31758290]; thapsigargin [PMID 29453283]; valproic acid [PMID 25979313].